Organism: Homo sapiens

Regulation collected from pathway and interaction resources:
NHERF2 (Na(+)/H(+) exchange regulatory cofactor NHE-RF2) acts on [this gene product] [DOMINO, HINT, HPRD, IntAct, Lit-BM-17, PDZBase, SPIKE; PMID 16166090, 9054412]
PRKACA (cAMP-dependent protein kinase catalytic subunit alpha) acts on [this gene product] [PhosphoSite; PMID 11749379]
WT1 (Wilms tumor protein) activates [this gene product] [SIGNOR; PMID 12970737]
Signalling regulators without a cited paper, each activates [this gene product]: EP300 [Wang]
NR5A1 (Steroidogenic factor 1) induces transcription of [this gene product] [ExTRI, TFactS, TRRD, TRRUST, DoRothEA confidence A; PMID 11207191, 12606467, 19457926]
WT1 (Wilms tumor protein) induces transcription of [this gene product] [ExTRI, TRRUST, DoRothEA confidence D; PMID 11278460, 18445271, 19457926]
FOXL2 (Forkhead box protein L2) represses transcription of [this gene product] [ExTRI, NTNU.Curated; PMID 20005806]
SOX9 (Transcription factor SOX-9) induces transcription of [this gene product] [ExTRI, NTNU.Curated; PMID 12203914]
SP1 (Transcription factor Sp1) induces transcription of [this gene product] [ExTRI, TRRUST, DoRothEA confidence D; PMID 9582429]
TFCP2 (Alpha-globin transcription factor CP2) induces transcription of [this gene product] [ExTRI, TRRUST, DoRothEA confidence D; PMID 19902333]
Phosphorylation at Ser32 by PRKACA [KEA; PMID 11749379]
Binding partners, no direction known: AR [CancerCellMap, Cui2007, HPRD, Lit-BM-17, NetPath, SPIKE, Wang; PMID 11585838, 16713569]; SMAD3 [HPRD, SPIKE; PMID 15527767, 17145710]

Intercellular roles and location: intracellular
NetPath pathways: Androgen receptor (AR)

Target: SRY
Identifier: Q05066
Protein name: Sex-determining region Y protein